# Z-Z:*-*:N1y-N1y
KEGG reaction class RC01010 (atom-type changes at the reaction centre, the different atoms and the matched atoms)

Substrate-product pairs:
Cob(II)alamin / Cob(I)alamin
Cob(II)yrinate a,c diamide / Cob(I)yrinate a,c diamide

Reactions:
Cob(I)alamin <=> Cob(II)alamin (R00099)
2 Cob(II)yrinate a,c diamide + Reduced FMN <=> 2 Cob(I)yrinate a,c diamide + FMN + 2 H+ (R05218)

Pathways:
Porphyrin metabolism (rn00860)
Metabolic pathways (rn01100)

Orthologs:
cob(II)yrinic acid a,c-diamide reductase [EC:1.16.8.-] (K13786)
